Caption: Several types of enteroendocrine cell throughout the gut express components of nutrient-sensing and signal-transduction systems that were previously thought to be selective to taste-bud cells. These include apical G protein–coupled receptors for sweet and bitter chemicals; the unusual G protein isoforms Gαgustducin, Gβ3, and Gγ13; phospholipase Cβ2; and the TRPM5 Ca2+-activated Na+/K+ channel. Additional contributions from plasma membrane delayed-rectifying K+ channels and voltage-gated Ca2+ channels that are important for taste sensation in the tongue have not yet been confirmed in enteroendocrine cells. In both cell types, the final common pathway for activation includes an increase in intracellular calcium concentration. This triggers basolateral exocytosis of neurotransmitters from lingual taste-receptor cells into synapses with nerve fibers that relay information to the hindbrain. In enteroendocrine cells, surges in intracellular calcium concentration trigger release from the basolateral membrane of signaling molecules, including satiation peptides, which diffuse across extracellular fluids to enter the circulation or to interact with nearby afferent nerve terminals from vagal, spinal, and myenteric neurons. IP3, inositol trisphosphate.
Paper: Gastrointestinal regulation of food intake. David E. Cummings, et al. J Clin Invest. 2007 Jan 2;117(1):13-23. PMC1716217, F3
Pathway figure: Gastrointestinal regulation of food intake
